mannosyl-N-acetyl-alpha-D-glucosaminyl-diphospho-ditrans,octacis-undecaprenol 3-alpha-mannosyltransferase
Rhea reaction RHEA:53320

Enzyme classification: EC 2.4.1.349, mannosyl-N-acetyl-alpha-D-glucosaminyl-diphospho-ditrans,octacis-undecaprenol 3-alpha-mannosyltransferase
Equation: alpha-D-mannosyl-(1->3)-N-acetyl-alpha-D-glucosaminyl-di-trans,octa-cis-undecaprenyl diphosphate + 2 GDP-alpha-D-mannose = alpha-D-mannosyl-(1->3)-alpha-D-mannosyl-(1->3)-alpha-D-mannosyl-(1->3)-N-acetyl-alpha-D-glucosaminyl-di-trans,octa-cis-undecaprenyl diphosphate + 2 GDP + 2 H(+)
Left side:
- alpha-D-mannosyl-(1->3)-N-acetyl-alpha-D-glucosaminyl-di-trans,octa-cis-undecaprenyl diphosphate [α-D-mannosyl-(1→3)-N-acetyl-α-D-glucosaminyl-1-diphospho-ditrans,polycis-undecaprenol(2−)]: CHEBI:137168; formula C69H113NO17P2, charge -2; SMILES CC(=O)N[C@H]1[C@@H](OP(=O)([O-])OP(=O)([O-])OC/C=C(/C)CC/C=C(/C)CC/C=C(/C)CC/C=C(/C)CC/C=C(/C)CC/C=C(/C)CC/C=C(/C)CC/C=C(/C)CC/C=C(\C)CC/C=C(\C)CCC=C(C)C)O[C@H](CO)[C@@H](O)[C@@H]1O[C@H]1O[C@H](CO)[C@@H](O)[C@H](O)[C@@H]1O
- 2 x GDP-alpha-D-mannose [GDP-α-D-mannose(2−)]: CHEBI:57527; formula C16H23N5O16P2, charge -2; SMILES Nc1nc2c(ncn2[C@@H]2O[C@H](COP(=O)([O-])OP(=O)([O-])O[C@H]3O[C@H](CO)[C@@H](O)[C@H](O)[C@@H]3O)[C@@H](O)[C@H]2O)c(=O)[nH]1
Right side:
- alpha-D-mannosyl-(1->3)-alpha-D-mannosyl-(1->3)-alpha-D-mannosyl-(1->3)-N-acetyl-alpha-D-glucosaminyl-di-trans,octa-cis-undecaprenyl diphosphate [α-D-mannosyl-(1→3)-α-D-mannosyl-(1→3)-α-D-mannosyl-(1→3)-N-acetyl-α-D-glucosaminyl-1-diphospho-ditrans,polycis-undecaprenol(2−)]: CHEBI:137169; formula C81H133NO27P2, charge -2; SMILES CC(=O)N[C@H]1[C@@H](OP(=O)([O-])OP(=O)([O-])OC/C=C(/C)CC/C=C(/C)CC/C=C(/C)CC/C=C(/C)CC/C=C(/C)CC/C=C(/C)CC/C=C(/C)CC/C=C(/C)CC/C=C(\C)CC/C=C(\C)CCC=C(C)C)O[C@H](CO)[C@@H](O)[C@@H]1O[C@H]1O[C@H](CO)[C@@H](O)[C@H](O[C@H]2O[C@H](CO)[C@@H](O)[C@H](O[C@H]3O[C@H](CO)[C@@H](O)[C@H](O)[C@@H]3O)[C@@H]2O)[C@@H]1O
- 2 x GDP [GDP(3−)]: CHEBI:58189; formula C10H12N5O11P2, charge -3; SMILES Nc1nc2c(ncn2[C@@H]2O[C@H](COP(=O)([O-])OP(=O)([O-])[O-])[C@@H](O)[C@H]2O)c(=O)[nH]1
- 2 x H(+) [hydron]: CHEBI:15378; formula H, charge 1; SMILES [H+]
Reaction SMILES (left to right): CC(=O)N[C@H]1[C@@H](OP(=O)([O-])OP(=O)([O-])OC/C=C(/C)CC/C=C(/C)CC/C=C(/C)CC/C=C(/C)CC/C=C(/C)CC/C=C(/C)CC/C=C(/C)CC/C=C(/C)CC/C=C(\C)CC/C=C(\C)CCC=C(C)C)O[C@H](CO)[C@@H](O)[C@@H]1O[C@H]1O[C@H](CO)[C@@H](O)[C@H](O)[C@@H]1O.NC1=NC2=C(N=CN2[C@@H]2O[C@H](COP(=O)([O-])OP(=O)([O-])O[C@H]3O[C@H](CO)[C@@H](O)[C@H](O)[C@@H]3O)[C@@H](O)[C@H]2O)C(=O)N1.NC1=NC2=C(N=CN2[C@@H]2O[C@H](COP(=O)([O-])OP(=O)([O-])O[C@H]3O[C@H](CO)[C@@H](O)[C@H](O)[C@@H]3O)[C@@H](O)[C@H]2O)C(=O)N1>>CC(=O)N[C@H]1[C@@H](OP(=O)([O-])OP(=O)([O-])OC/C=C(/C)CC/C=C(/C)CC/C=C(/C)CC/C=C(/C)CC/C=C(/C)CC/C=C(/C)CC/C=C(/C)CC/C=C(/C)CC/C=C(\C)CC/C=C(\C)CCC=C(C)C)O[C@H](CO)[C@@H](O)[C@@H]1O[C@H]1O[C@H](CO)[C@@H](O)[C@H](O[C@H]2O[C@H](CO)[C@@H](O)[C@H](O[C@H]3O[C@H](CO)[C@@H](O)[C@H](O)[C@@H]3O)[C@@H]2O)[C@@H]1O.NC1=NC2=C(N=CN2[C@@H]2O[C@H](COP(=O)([O-])OP(=O)([O-])[O-])[C@@H](O)[C@H]2O)C(=O)N1.NC1=NC2=C(N=CN2[C@@H]2O[C@H](COP(=O)([O-])OP(=O)([O-])[O-])[C@@H](O)[C@H]2O)C(=O)N1.[H+].[H+]
Status: approved, chemically balanced.
Cross-references: KEGG R11938

Enzymes curated in Swiss-Prot (1 proteins, 1 organisms):
- Escherichia coli: wbdB, O-antigen chain mannosyltransferase B (Q47594; physiological direction left-to-right; experimental; PMID:22875852, PMID:22989876)

Literature: PMID:22989876
